Phosphatidylcholine Biosynthesis PC(13M5/11M3) (SMP0030309, PW031191)

Organism: Homo sapiens
Category: Metabolite Pathway / Metabolic

Description:
Phosphatidylcholines (PC) are a class of phospholipids that incorporate a phosphocholine headgroup into a diacylglycerol backbone. They are the most abundant phospholipid in eukaryotic cell membranes and has both structural and signalling roles. In eukaryotes, there exist two phosphatidylcholine biosynthesis pathways: the Kennedy pathway and the methylation pathway. The Kennedy pathway begins with the direct phosphorylation of free choline into phosphocholine followed by conversion into CDP-choline and subsequently phosphatidylcholine. It is the major synthesis route in animals. The methylation pathway involves the 3 successive methylations of phosphatidylethanolamine to form phosphatidylcholine. The first reaction of the Kennedy pathway involves the cytosol-localized enzyme choline/ethanolamine kinase catalyzing the conversion of choline into phosphocholine. Second, choline-phosphate cytidylyltransferase, localized to the endoplasmic reticulum membrane, catalyzes the conversion of phosphocholine to CDP-choline. Last, choline/ethanolaminephosphotransferase catalyzes phosphatidylcholine biosynthesis from CDP-choline. It requires either magnesium or manganese ions as cofactors. A parallel Kennedy pathway forms phosphatidylethanolamine from ethanolamine - the only difference being a different enzyme, ethanolamine-phosphate cytidylyltransferase, catalyzing the second step. Phosphatidylethanolamine is also synthesized from phosphatidylserine in the mitochondrial membrane by phosphatidylserine decarboxylase. Phosphatidylethanolamine funnels into the methylation pathway in which phosphatidylethanolamine N-methyltransferase (PEMT) then catalyzes three sequential N-methylation steps to convert phosphatidylethanolamine to phosphatidylcholine. PEMT uses S-adenosyl-L-methionine as a methyl donor.

Steps:
1. PS(13M5/11M3) => PE(13M5/11M3) + Carbon dioxide; catalyst: Phosphatidylserine decarboxylase proenzyme (PISD)
2. PE(13M5/11M3) + S-Adenosylmethionine => S-Adenosylhomocysteine + PE-NMe(13M5/11M3); catalyst: Phosphatidylethanolamine N-methyltransferase (PEMT)
3. PE-NMe(13M5/11M3) + S-Adenosylmethionine => PE-NMe2(13M5/11M3) + S-Adenosylhomocysteine; catalyst: Phosphatidylethanolamine N-methyltransferase (PEMT); EC 2.1.1.71
4. PE-NMe2(13M5/11M3) + S-Adenosylmethionine => S-Adenosylhomocysteine + PC(13M5/11M3); catalyst: Phosphatidylethanolamine N-methyltransferase (PEMT); EC 2.1.1.71
5. Ethanolamine + Adenosine triphosphate => Adenosine diphosphate + Hydrogen Ion + O-Phosphoethanolamine; catalyst: Choline kinase alpha (CHKA); EC 2.7.1.82
6. Cytidine triphosphate + O-Phosphoethanolamine => CDP-Ethanolamine + Pyrophosphate; catalyst: Ethanolamine-phosphate cytidylyltransferase (PCYT2); EC 2.7.7.14
7. CDP-Ethanolamine + DG(13M5/11M3/0:0) => Cytidine monophosphate + PE(13M5/11M3); catalyst: Choline/ethanolaminephosphotransferase 1 (CEPT1)
8. Choline + Adenosine triphosphate => Adenosine diphosphate + Phosphorylcholine; catalyst: Choline kinase alpha (CHKA)
9. Cytidine triphosphate + Phosphorylcholine => CDP-Choline + Pyrophosphate; catalyst: Choline-phosphate cytidylyltransferase A (PCYT1A); EC 2.7.7.15
10. DG(13M5/11M3/0:0) + CDP-Choline => Cytidine monophosphate + PC(13M5/11M3) + Hydrogen Ion; catalyst: Choline/ethanolaminephosphotransferase 1 (CEPT1)

Proteins:
Phosphatidylethanolamine N-methyltransferase (PEMT, Q9UBM1); Phosphatidylserine decarboxylase proenzyme (PISD, Q9UG56); Ethanolamine-phosphate cytidylyltransferase (PCYT2, Q99447); Choline/ethanolaminephosphotransferase 1 (CEPT1, Q9Y6K0); Choline kinase alpha (CHKA, P35790); Choline-phosphate cytidylyltransferase A (PCYT1A, P49585)

Metabolites:
Adenosine diphosphate; Adenosine triphosphate; CDP-Choline; CDP-Ethanolamine; Carbon dioxide; Choline; Cytidine monophosphate; Cytidine triphosphate; DG(13M5/11M3/0:0); Ethanolamine; Hydrogen Ion; O-Phosphoethanolamine; PC(13M5/11M3); PE(13M5/11M3); PE-NMe(13M5/11M3); PE-NMe2(13M5/11M3); PS(13M5/11M3); Phosphorylcholine; Pyrophosphate; S-Adenosylhomocysteine; S-Adenosylmethionine

References:
PMID 19915674, PMID 22791820, PMID 10893425, PMID 24387990, PMID 24387991, PMID 7918629, PMID 9083101, PMID 14702039